Clinical development of galunisertib (LY2157299 monohydrate), a small molecule inhibitor of transforming growth factor-beta signaling pathway
Clinical development of galunisertib (LY2157299 monohydrate), a small molecule inhibitor of transforming growth factor-beta signaling pathway. Stephan Herbertz, et al. Drug Des Devel Ther. 2015;9:4479-4499. PMC4539082, F2

TGF-βRI (ALK5) and TGF-βRII canonical activation.Note: Galunisertib blocks the kinase of the ALK5 pathway reducing the pSMAD2 activation in cells.Abbreviations: ALK5, activin receptor-like kinase 5; pSMAD2, phosphorylation of SMAD2; TGF-β, transforming growth factor-beta.

Possible Homo sapiens genes, matched automatically to the figure's text: SMAD3, SMAD2, SMAD4
